2-hexaprenyl-3-methyl-6-methoxy-1,4-benzoquinol (cpd21869) in ModelSEED biochemistry

formula C38H58O3, charge 0, mass 562.0; SMILES COc1cc(O)c(C)c(C/C=C(\C)CC/C=C(\C)CC/C=C(\C)CC/C=C(\C)CC/C=C(\C)CCC=C(C)C)c1O; InChIKey ATQQULXELMEJIX-NSUIJKAQSA-N

Synonyms: 2-all-trans-hexaprenyl-6-methoxy-3-methyl-1,4-benzoquinol; 3-[(2E,6E,10E,14E,18E)-3,7,11,15,19,23-hexamethyltetracosa-2,6,10,14,18,22-hexaen-1-yl]-5-methoxy-2-methylbenzene-1,4-diol; 3-hexaprenyl-2-methyl-5-methoxy-1,4-benzoquinol; 5-demethoxyubiquinol-6; 5-methoxy-2-methyl-3-hexaprenylhydroquinone; 5-methoxy-2-methyl-3-hexaprenylquinol; 6-methoxy-3-methyl-2-all-trans-hexaprenyl-1,4-benzoquinol; 6-methoxy-3-methyl-2-hexaprenyl-1,4-benzoquinol

MetaCyc 2-HEXAPRENYL-3-METHYL-6-METHOXY-14-BENZ; ChEBI 61473

Formed in:
- S-Adenosyl-L-methionine + 2-methoxy-6-all trans-hexaprenyl-2-methoxy-1,4-benzoquinol <=> S-Adenosyl-homocysteine + H+ + 2-hexaprenyl-3-methyl-6-methoxy-1,4-benzoquinol (rxn22108, EC 2.1.1.201)
- NADPH + H+ + 2-Hexaprenyl-3-methyl-6-methoxy-1,4-benzoquinone => NADP + 2-hexaprenyl-3-methyl-6-methoxy-1,4-benzoquinol (rxn36779, EC 1.6.5.2)
- NADH + H+ + 2-Hexaprenyl-3-methyl-6-methoxy-1,4-benzoquinone => NAD + 2-hexaprenyl-3-methyl-6-methoxy-1,4-benzoquinol (rxn36780, EC 1.6.5.2)
- O2 + 5 H+ + 4 Reduced-ferredoxins + 2-hexaprenyl-3-methyl-6-methoxyaminophenol <=> H2O + NH3 + 2-hexaprenyl-3-methyl-6-methoxy-1,4-benzoquinol + 4 Oxidized-ferredoxins (rxn41750)
Consumed in:
- O2 + 2-hexaprenyl-3-methyl-6-methoxy-1,4-benzoquinol + Donor-H2 <=> H2O + 2-hexaprenyl-3-methyl-5-hydroxy-6-methoxy-1,4-benzoquinol + Acceptor (rxn26751, EC 1.14.-.-)